# Acyl-CoA synthetase family member 3, mitochondrial (gene ACSF3, UniProt Q4G176, HMDBP10999, locus 16q24.3)

Organism: Homo sapiens
Type: enzyme
EC: 6.2.1.76
Location: Mitochondrion (Potential)
General function: Involved in catalytic activity
Specific function: Acyl-CoA synthases catalyze the initial reaction in fatty acid metabolism, by forming a thioester with CoA. May have some preference toward very-long-chain substrates
Domains: AMP-binding (PF00501)

## Associated metabolites
Palmityl-CoA; Heptadecanoyl CoA; Stearoyl-CoA; Eicosanoyl-CoA; Acetyl-CoA; Propionyl-CoA; Butyryl-CoA; Pentanoyl-CoA; Heptanoyl-CoA; Octanoyl-CoA; Nonanoyl-CoA; Decanoyl-CoA (n-C10:0CoA); Undecanoyl-CoA; Lauroyl-CoA; Tetracosanoyl-CoA; Crotonoyl-CoA; Glutaconyl-CoA; trans-2-Hexenoyl-CoA; (2E)-Octenoyl-CoA; (2E)-Decenoyl-CoA; (2E)-Tetradecenoyl-CoA; 3Z-dodecenoyl-CoA; (2E)-Dodecenoyl-CoA; Isobutyryl-CoA; 2-Methylhexanoyl-CoA; Isovaleryl-CoA; Pristanoyl-CoA; 2-Methylbutyryl-CoA; Acrylyl-CoA; (2E)-Hexadecenoyl-CoA; trans-Octadec-2-enoyl-CoA; Hexanoyl-CoA

## Gene Ontology
Function: catalytic activity
Process: metabolic process

## References
PMID 14702039, PMID 15489334, PMID 19608861, PMID 15616553, PMID 16303743, PMID 17762044